Flavonoid compounds exerting protective effects on SAH
Protective effects of flavonoids against intracerebral and subarachnoid hemorrhage (Review). Hanpeng Dong, et al. Exp Ther Med. 2024 Sep;28(3). PMC11273248, F2

Mechanisms of flavonoid compounds exerting protective effects on SAH. (A) Baicalin, baicalein and quercetin increase the activities of SOD and GSH-Px, while decreasing the MDA level, thus inhibiting oxidative damage. (B) Luteolin and baicalin inhibit oxidative damage by activating Nrf2, and luteolin also inhibits the NLRP3-mediated inflammatory response through regulating Nrf2. (C) Rutin inhibits the inflammatory response by inhibiting the RAGE-NF-κB pathway. (D) Apigenin inhibits the TLR4-induced inflammatory response. (E) Baicalin prevents t blood-brain barrier disruption by inhibiting the expression of MMP-9. (F) Puerarin attenuates apoptosis by regulating the Bcl-2/Bax/cleaved Caspase-3 pathway. (G) Pinocembrin inhibits the inflammation mediated by NF-κB by promoting SIRT-1. (H) Scutellarin promotes the Erk5-KLF2-eNOS pathway, thus reducing CVS by promoting smooth muscle cell relaxation. (I) Baicalin maintains the expression levels of GPX4 protein and inhibits the ferroptosis after SAH. SAH, subarachnoid hemorrhage; OS, oxidative stress; SOD, superoxide dismutase; GSH-Px, glutathione peroxidase; MDA, malondialdehyde; ROS, reactive oxygen species; RKIP, RAF kinase inhibitor protein; CVS, cerebral vasospasm; MMP, matrix metalloproteinases; BBB, blood-brain barrier

Candidate Homo sapiens genes, from OCR of the figure and alias matching: KLF2, SIRT1, NLRP3, NQO1, CASP1, BAX, CASP3
